# rimegepant
Type: synthetic organic, approved drug

Targets:
- AMY1 receptor [CALCR|RAMP1] (antagonist; pKB 8.1; human; PMID 32973499)
- CGRP receptor [CALCRL|RAMP1] (antagonist; pKB 9.6; human; PMID 32973499)